Candidate Homo sapiens genes, from OCR of the figure and alias matching: MYD88, IRF3, TLR3, TRAF3
Candidate Mus musculus genes, from OCR of the figure and alias matching: Myd88, Irf3, Tlr3, Traf3

Caption: TLR-mediated intracellular signaling pathways. All of TLRs, except TLR3, initiate MyD88-dependent signaling pathways, activating NF-κB and MAPKs. TLR3 is located in the endosomal membrane and initiates the TRIF-dependent signaling pathway, mediating the production of pro-inflammatory cytokines and type I interferon. MyD88: myeloid differentiation primary response gene (88); IRAK: interleukin-1 receptor-associated kinase; TRAFs: TNF receptor-associated factors; MAPKs: mitogen-activated protein kinases; AP-1: activator protein 1; TRIF: TIR domain-containing adaptor inducing IFNβ; TBK1: TANK-binding kinase 1; IRF3: interferon regulatory factor 3.
Paper: Immunotherapeutic Implications of Toll-like Receptors Activation in Tumor Microenvironment. Run Zheng, et al. Pharmaceutics. 2022 Nov;14(11):2285. PMC9696608, F1
Pathway figure: Immunotherapeutic Implications of Toll-like Receptors Activation in Tumor Microenvironment
